# Rv1460 regulon

Organism: Mycobacterium tuberculosis H37Rv
Source: CoryneRegNet 7

Activated targets (1):
- Rv1460, transcriptional regulator: site TTGGTCGCCGGCAT and TTGGTCGCCGGCAT, experimental (Minch et al. 2015), PMID 25581030

Regulator gene: transcriptional regulator
